Curated chemical-gene interactions, Comparative Toxicogenomics Database
Organism: Caenorhabditis elegans

The compound results in increased activity of promoter:
- gst-4 (PMID 21765926)

Compound: oxoline (MeSH C003020)
